ribose phosphorylation

4 reactions in ModelSEED biochemistry, ordered through shared intermediates.

1. ATP:D-ribose 5-phosphotransferase (rxn00772): ATP + D-Ribose <=> ADP + H+ + ribose-5-phosphate. EC 2.7.1.15; dG'0 -3.8 +/- 1.5 kcal/mol (dGPredictor)
2. deoxyribokinase (rxn20780): ATP + RIBOSE <=> ADP + H+ + ribose-5-phosphate. EC 2.7.1.15; dG'0 -3.2 +/- 0.4 kcal/mol (eQuilibrator)
3. deoxyribokinase (rxn37018): ATP + beta-D-Ribofuranose <=> ADP + H+ + ribose-5-phosphate. EC 2.7.1.15; dG'0 -2.7 +/- 0.4 kcal/mol (eQuilibrator)
4. D-ribose pyranase (rxn11775): Ribose <=> beta-D-Ribofuranose. EC 5.-.-.-, 5.4.99.-, 5.4.99.62; dG'0 0.7 +/- 0.1 kcal/mol (openTECR)

Classes: Sugar Degradation; Carbohydrate Degradation; Degradation/Utilization/Assimilation